RHEA:72211: (+)-isoborneol + NAD(+) = (1S,4S)-camphor + NADH + H(+)

Left side:
- (+)-isoborneol: CHEBI:191949; formula C10H18O, charge 0; SMILES CC1(C)[C@H]2CC[C@]1(C)[C@@H](O)C2
- NAD(+) [NAD(1−)]: CHEBI:57540; formula C21H26N7O14P2, charge -1; SMILES NC(=O)c1ccc[n+]([C@@H]2O[C@H](COP(=O)([O-])OP(=O)([O-])OC[C@H]3O[C@@H](n4cnc5c(N)ncnc54)[C@H](O)[C@@H]3O)[C@@H](O)[C@H]2O)c1
Right side:
- (1S,4S)-camphor [(S)-camphor]: CHEBI:15397; formula C10H16O, charge 0; SMILES CC1(C)[C@H]2CC[C@]1(C)C(=O)C2
- NADH [NADH(2−)]: CHEBI:57945; formula C21H27N7O14P2, charge -2; SMILES NC(=O)C1=CN([C@@H]2O[C@H](COP(=O)([O-])OP(=O)([O-])OC[C@H]3O[C@@H](n4cnc5c(N)ncnc54)[C@H](O)[C@@H]3O)[C@@H](O)[C@H]2O)C=CC1
- H(+) [hydron]: CHEBI:15378; formula H, charge 1; SMILES [H+]
Reaction SMILES (left to right): CC1(C)[C@H]2CC[C@]1(C)[C@@H](O)C2.NC(=O)C1=CC=C[N+]([C@@H]2O[C@H](COP(=O)([O-])OP(=O)([O-])OC[C@H]3O[C@@H](N4C=NC5=C4N=CN=C5N)[C@H](O)[C@@H]3O)[C@@H](O)[C@H]2O)=C1>>CC1(C)[C@H]2CC[C@]1(C)C(=O)C2.NC(=O)C1=CN([C@@H]2O[C@H](COP(=O)([O-])OP(=O)([O-])OC[C@H]3O[C@@H](N4C=NC5=C4N=CN=C5N)[C@H](O)[C@@H]3O)[C@@H](O)[C@H]2O)C=CC1.[H+]
Status: approved, chemically balanced.

Literature: PMID:31927319
